Automatic matches of the figure's words to Homo sapiens gene names (unchecked): CHAC1, IL33, MIR802, ST2, TGFB1, CCR2, CD36, TLR4, NLRP3, HDAC3, MYD88, MTOR

Caption: The potential mechanisms of HFD-induced renal proximal tubular epithelial cell inflammatory injury. (1) HFD promotes the generation of pro-inflammatory molecules by stimulating the MD2-TLR4 complex to recruit MyD88; (2) HFD-induced mitochondrial dysfunction is related to mitochondrial FAO impairment, mitophagy deficiency, and dynamic change; (3) KIM-1 may be upregulated by HFD-activated ERK1/2, and promotes the release of pro-inflammatory molecules directly or indirectly through the mTOR-related pathway; (4) HFD induces NF-κB activation via different pathways (e.g., miRNAs), and subsequently upregulates the expression of pro-inflammatory cytokines; and (5) Oxidative stress participate in HFD-induced PTEC inflammatory injury via different pathways. HFD, high-fat diet; MD2-TLR4, myeloid differentiation molecule 2–toll like receptor 4; MyD88, myeloid differentiation primary response protein 88; FAO, fatty acid oxidation; KIM-1, kidney injury molecule 1; ERK1/2, extracellular signal-regulated kinase 1/2; mTOR, mammalian target of rapamycin; NF-κB, nuclear factor-κB; and miRNAs, micro RNAs.
Paper: High-Fat Diet-Induced Renal Proximal Tubular Inflammatory Injury: Emerging Risk Factor of Chronic Kidney Disease. Shuxian Chen, et al. Front Physiol. 2021;12:786599. PMC8688947, F1
Pathway figure: High-Fat Diet-Induced Renal Proximal Tubular Inflammatory Injury: Emerging Risk Factor of Chronic Kidney Disease
